deferrochelatase/peroxidase EfeB
KEGG ortholog K16301
Symbol: efeB
EC: 1.11.1.-

Functional classification:
- KEGG Orthology (KO) > Brite Hierarchies > Protein families: signaling and cellular processes > Transporters
- Transporters > Other transporters > Electrochemical potential-driven transporters

Genes in model organisms:
- Escherichia coli K-12 MG1655: efeB
- Bacillus subtilis subsp. subtilis 168: efeN

Cross-references:
- COG: COG2837
- TC: 2.A.108.2.3

References:
- Cao J et al. EfeUOB (YcdNOB) is a tripartite, acid-induced and CpxAR-regulated, low-pH Fe2+ transporter that is cryptic in Escherichia coli K-12 but functional in E. coli O157:H7. Mol Microbiol 65:857-75 (2007) doi:10.1111/j.1365-2958.2007.05802.x
